Relations of Homo sapiens DDX6 in Comparative Toxicogenomics Database, through Pathway Commons
Pathway Commons computed the links between genes from records about chemicals. Many just mean that two genes share a chemical or a treatment in the cited papers.

DDX6 has its expression controlled by INS [PMID 28628672]; NOG [PMID 27188386]; PPARA [PMID 19710929].
DDX6 has its state changed by OGA.
DDX6 is affected by 17beta-estradiol [PMID 23019147]; 3-isobutyl-1-methyl-7H-xanthine [PMID 28628672]; 4,4'-sulfonyldiphenol [PMID 31945527]; Bisphenol B [PMID 34186270]; aristolochic acid A [PMID 33212167]; arsenite(3-) [PMID 23974009]; benzo[a]pyrene diol epoxide I [PMID 20382639]; bisphenol A [PMID 37567409]; bisphenol F [PMID 28628672, 34186270]; copper(II) sulfate [PMID 19549813]; dexamethasone [PMID 28628672]; dorsomorphin [PMID 27188386]; doxorubicin [PMID 19277126, 29803840]; enzyme inhibitor [PMID 23301498]; geldanamycin [PMID 26705709]; indometacin [PMID 28628672]; ivermectin [PMID 32959892]; leflunomide [PMID 28988120]; methylmercury chloride [PMID 28001369]; pirinixic acid [PMID 19710929]; polychlorobiphenyl [PMID 21334430]; ribonucleotide; silicon dioxide [PMID 25895662]; thimerosal [PMID 27188386]; trichostatin A [PMID 24935251, 26272509, 27188386].
DDX6 is affected by valproic acid [PMID 21427059, 23179753, 24935251, 26272509, 27188386, 28001369 and 1 more]; vorinostat [PMID 27188386].